Schematic representation showing the interaction between foot-and-mouth disease virus (FMDV) viral proteins and host proteins in the innate immune system
Virus–Host Interactions in Foot-and-Mouth Disease Virus Infection. Kangli Li, et al. Front Immunol. 2021;12:571509. PMC7952751, F3

Schematic representation showing the interaction between foot-and-mouth disease virus (FMDV) viral proteins and host proteins in the innate immune system. FMDV invades into host cells through integrin receptors, the viral cytosolic RNAs and endosomal RNAs are recognized by RIG-I-like receptors (RLRs) [retinoic acid-inducible gene-I (RIG-I) and melanoma differentiation-associated gene 5 (MDA5] and Toll-like receptors (TLRs) (TLR3 and TLR7/8), triggering a signaling cascade, and inducing the production of interferons (IFNs) and cytokines to initiate direct or indirect antiviral responses. RIG-I and MDA-5 expose their CARD domains and then interact with the CARD of mitochondrial antiviral signaling protein (MAVS), while TLR3 and TLR7/8 interact with TRIF and MyD88, respectively. The recruited molecules TANK and TRAF3/6 subsequently activate different pathways through recruiting the IKK-α/β or TBK1/IKK-ϵ. IKK-α/β activates IκBα by phosphorylating it, and the phosphorylated IκBα is ubiquitinated and degraded by the proteasomes, allowing the release of p50/p65. The released p50/p65 translocates to the nucleus and binds to the specific gene promoters, initiating the expression of various proinflammatory cytokines. TBK1 phosphorylates IRF3 or IRF7, and induces the IRF3-IRF3 or IRF3-IRF7 dimerization. The IRF3-IRF3 or IRF3-IRF7 dimers transport to the nucleus, then bind to the IFNs promoters and initiate IFNs secretion. The synthesized IFNs bind to their specific receptors on the cell surface, activating TYK2 and JAK1 to induce STAT1/2 forming the phosphorylated heterodimers, which then interact with IRF9 and serves as a transcription factor complex (also known as ISGF3). The ISGF3 enters the nucleus and induces the expression of ISGs. Multiple virulence factors of FMDV target the components of the host innate immune system, thereby inhibiting the host antiviral responses. Lpro, as a multifunctional protein, cleaves LGP2, acts as a deubiquitinating enzyme (DUB) to inhibit the ubiquitination of RIG-I, TRAF3/6, and TBK1, decreases the accumulation of p65, and hinders IRF3/7 phosphorylation. 3Cpro, as an important virulent factor as well, cleaves NEMO, inhibits the binding of STAT1/2 to IRF9, induces the degradation of PKR through the lysosomal pathway. 3A interacts with DDX56 to inhibit the phosphorylation of IRF3. VP1 interacts with sorcin, activating STAT3 to inhibit IκBα phosphorylation. VP3 inhibits the expression of MAVS, and interacts with JAK1 to inhibit STAT1/2 phosphorylation and dimerization. In contrast, several host restriction factors also interact with the components in the pathways to enhance host antiviral response and suppress FMDV replication. Sec62 interacts with MAVS and TRAF3 to stabilize their status. EGR1 and ESD promote the phosphorylation of TBK1 and IRF3, respectively, to enhance type I IFN production and IFN response.

Automatic matches of the figure's words to Homo sapiens gene names (unchecked): TYK2, TLR7, MAVS, SEC62, STAT2, TANK, TRAF3, IRF9, TBK1, STAT3, IRF3, IRF7, ESD, OAS1, MX1
